Relations of Homo sapiens (20S)-17,20-dihydroxypregn-4-en-3-one in HumanCyc, through Pathway Commons
These relations were computed from reaction records, so a cited paper may support only one of the underlying steps.

(20S)-17,20-dihydroxypregn-4-en-3-one is produced from 17alpha-hydroxyprogesterone.